SBML model, repository soli/trap-spaces-as-siphons: T-LGL Survival Network 2008 (part 2 of 2)

Publication: PMID 18852469

T cell large granular lymphocyte (T-LGL) leukemia features a clonal expansion of antigen-primed, competent, cytotoxic T lymphocytes (CTL). To systematically understand signaling components that determine the survival of CTL in T-LGL leukemia, we constructed a T-LGL survival signaling network by integrating the signaling pathways involved in normal CTL activation and the known deregulations of survival signaling in leukemic T-LGL. This network was subsequently translated into a predictive, discrete, dynamic model. Our model suggests that the persistence of IL-15 and PDGF is sufficient to reproduce all known deregulations in leukemic T-LGL. This finding leads to the following predictions: (i) Inhibiting PDGF signaling induces apoptosis in leukemic T-LGL. (ii) Sphingosine kinase 1 and NF?B are essential for the long-term survival of CTL in T-LGL leukemia. (iii) NF?B functions downstream of PI3K and prevents apoptosis through maintaining the expression of myeloid cell leukemia sequence 1. (iv) T box expressed in T cells (T-bet) should be constitutively activated concurrently with NF?B activation to reproduce the leukemic T-LGL phenotype. We validated these predictions experimentally. Our study provides a model describing the signaling network involved in maintaining the long-term survival of competent CTL in humans. The model will be useful in identifying potential therapeutic targets for T-LGL leukemia and generating long-term competent CTL necessary for tumor and cancer vaccine development.

- TBET: symbol S_50; in cytosol; initial 0; levels 0-1. T-box expressed in T cells T-box 21 (TBX21) UniProt Accession ID: Q9UL17
- GRB2: symbol S_52; in cytosol; initial 0; levels 0-1. Growth factor receptor-bound protein 2 UniProt ID: P62993 Gene Name: GRB2 Gene ID: 2885
- RAS: symbol S_53; in cytosol; initial 0; levels 0-1. Raspberry Ras-like protein 2 (RAS) UniProt ID: P04388 Gene Name: ras
- A20: symbol S_54; in cytosol; initial 0; levels 0-1. Tumor necrosis factor, alpha-induced protein 3 UniProt Accession ID: P21580
- IL2RB: symbol S_55; in cytosol; initial 0; levels 0-1. Formation of the interleukin 2 low affinity receptor complex with interleukin 2 receptor, beta, gamma, also response to interleukin 15 UniProt Accession ID: P14784
- GAP: symbol S_56; in cytosol; initial 0; levels 0-1. GTPase-activating protein 1 (GAP1) [fruit fly] UniProt ID: P48423 Gene Name: gap1
- S1P: symbol S_58; in cytosol; initial 0; levels 0-1. Sphingosine-1-phosphate PubChem ID: 5283560
- sFas: symbol S_59; in cytosol; initial 0; levels 0-1. Fas (TNF receptor superfamily, member 6)
- TRADD: symbol S_60; in cytosol; initial 0; levels 0-1. TNFRSF1A-associated via death domain [Homo sapiens (human)]
- TNF: symbol S_61; in cytosol; initial 0; levels 0-1. tumor necrosis factor (TNF superfamily, member 2) UniProt Accession ID: P01375

Logical rules
- CTLA4: level 1 if S_14 = 1 and not (S_32 = 1); otherwise 0
   inputs: Apoptosis (inhibits), TCR (activates)
   TCR positively regulates CTLA4 [1, 2]. Apoptosis negatively regulates CTLA4 [1].
- Cytoskeleton_signaling: level 1 if S_25 = 1 and not (S_32 = 1); otherwise 0
   inputs: FYN (activates), Apoptosis (inhibits)
   FYN positively regulates Cytoskeleton_signaling [1]. Apoptosis negatively regulates Cytoskeleton_signaling [1].
- NFKB: level 1 if S_29 = 1 and not (S_32 = 1) or S_43 = 1 and S_60 = 1 and S_49 = 1 and not (S_32 = 1) or S_13 = 1 and not (S_32 = 1); otherwise 0
   inputs: TPL2 (activates), FLIP (activates), TRADD (activates), PI3K (activates), IAP (activates), Apoptosis (inhibits)
   PI3K positively regulates NFKB [1]. TPL2 positively regulates NFKB [1]. FLIP in conjunction with TRADD and IAP positively regulates NFKB [1, 2]. Apoptosis negatively regulates NFKB [1].
- LCK: level 1 if S_26 = 1 and not (S_32 = 1) or S_14 = 1 and not (S_32 = 1 or S_28 = 1) or S_55 = 1 and not (S_32 = 1 or S_28 = 1); otherwise 0
   inputs: ZAP70 (inhibits), CD45 (activates), IL2RB (activates), TCR (activates), Apoptosis (inhibits)
   CD45 activates LCK [1, 2, 5]. IL2RB activates LCK [1, 7]. TCR activates LCK [1, 2, 4, 5, 6]. Apoptosis negatively regulates LCK [1]. ZAP70 negatively regulates LCK [1]
- Proliferation: level 1 if S_46 = 1 and not (S_32 = 1 or S_40 = 1); otherwise 0
   inputs: STAT3 (activates), P27 (inhibits), Apoptosis (inhibits)
   STAT3 positively regulates Proliferation [1]. Apoptosis negatively regulates Proliferation [1]. P27 negatively regulates Proliferation [1, 2].
- SOCS: level 1 if S_18 = 1 and not (S_32 = 1 or S_16 = 1 or S_44 = 1); otherwise 0
   inputs: JAK (activates), IL15 (inhibits), IL2 (inhibits), Apoptosis (inhibits)
   JAK positively regulates SOCS [1, 2]. Apoptosis negatively regulates SOCS [1]. IL15 negatively regulates SOCS [1]. IL2 negatively regulates SOCS [1]
- IL2RBT: level 1 if S_36 = 1 and S_50 = 1 and not (S_32 = 1); otherwise 0
   inputs: TBET (activates), ERK (activates), Apoptosis (inhibits)
   ERK and TBET in conjunction activates IL2RBT [1, 2, 3, 4]. Apoptosis negatively regulates IL2RBT [1].
- Fas: level 1 if S_21 = 1 and S_17 = 1 and not (S_32 = 1 or S_59 = 1); otherwise 0
   inputs: sFas (inhibits), FasL (activates), Apoptosis (inhibits), FasT (activates)
   FasT in conjunction with FasL positively regulates FAS [1, 2]. Apoptosis negatively regulates Fas [1]. sFAS negatively regulates Fas [1, 3]
- Ceramide: level 1 if S_9 = 1 and not (S_58 = 1 or S_32 = 1); otherwise 0
   inputs: S1P (inhibits), Fas (activates), Apoptosis (inhibits)
   Fas positively regulates Ceramide [1]. Apoptosis negatively regulates Ceramide [1]. S1P negatively regulates Ceramide [1, 2].
- NFAT: level 1 if S_13 = 1 and not (S_32 = 1); otherwise 0
   inputs: PI3K (activates), Apoptosis (inhibits)
   PI3K positively regulates NFAT [1]. Apoptosis negatively regulates NFAT [1].
- IFNG: level 1 if S_45 = 1 and S_20 = 1 and not (S_32 = 1 or S_42 = 1 or S_41 = 1) or S_44 = 1 and S_20 = 1 and not (S_32 = 1 or S_42 = 1 or S_41 = 1) or S_16 = 1 and S_20 = 1 and not (S_32 = 1 or S_42 = 1 or S_41 = 1); otherwise 0
   inputs: IFNGT (activates), Stimuli (activates), IL15 (activates), IL2 (activates), SMAD (inhibits), P2 (inhibits), Apoptosis (inhibits)
   IL15 positively regulates IFNG [1]. IL2 positively regulates IFNG [1]. IFNG
- PI3K: level 1 if S_53 = 1 and not (S_32 = 1) or S_15 = 1 and not (S_32 = 1); otherwise 0
   inputs: RAS (activates), PDGFR (activates), Apoptosis (inhibits)
   RAS or PDGFR independently positively regulate PI3K [1, 2, 3]. Apoptosis negatively regulates PI3K [1].
- TCR: level 1 if S_45 = 1 and not (S_1 = 1 or S_32 = 1); otherwise 0
   inputs: Stimuli (activates), CTLA4 (inhibits), Apoptosis (inhibits)
   Stimuli positively regulates TCR [1, 2]. Apoptosis negatively regulates TCR [1]. CTLA4 negatively regulates TCR [1, 3].
- PDGFR: level 1 if S_51 = 1 and not (S_32 = 1) or S_58 = 1 and not (S_32 = 1); otherwise 0
   inputs: S1P (activates), PDGF (activates), Apoptosis (inhibits)
   S1P positively regulates PDGFR [1, 2]. PDGF positively regulates PDGFR [1, 2]. Apoptosis negatively regulates PDGFR [1].
- IL2: level 1 if S_46 = 1 and not (S_50 = 1 or S_32 = 1) or S_4 = 1 and not (S_50 = 1 or S_32 = 1) or S_11 = 1 and not (S_50 = 1 or S_32 = 1); otherwise 0
   inputs: TBET (inhibits), NFAT (activates), NFKB (activates), STAT3 (activates), Apoptosis (inhibits)
   STAT3 positively regulates IL2 [1]. NFAT positively regulates IL2 [1, 3]. NFKB positively regulates IL2 [1, 3, 4, 5]. Apoptosis negatively regulates IL2 [1]. TBET negatively regulates IL2 [1, 2].
- FasL: level 1 if S_11 = 1 and not (S_32 = 1) or S_4 = 1 and not (S_32 = 1) or S_36 = 1 and not (S_32 = 1) or S_46 = 1 and not (S_32 = 1); otherwise 0
   inputs: NFAT (activates), NFKB (activates), ERK (activates), STAT3 (activates), Apoptosis (inhibits)
   ERK positively regulates FASL [1]. STAT3 positively regulates FASL [1]. NFKB positively regulates FASL [1, 2]. NFAT positively regulates FASL [1, 3]. Apoptosis negatively regulates FASL [1].
- JAK: level 1 if S_19 = 1 and not (S_7 = 1 or S_26 = 1 or S_32 = 1) or S_47 = 1 and not (S_7 = 1 or S_26 = 1 or S_32 = 1) or S_12 = 1 and not (S_7 = 1 or S_26 = 1 or S_32 = 1) or S_55 = 1 and not (S_7 = 1 or S_26 = 1 or S_32 = 1); otherwise 0
   inputs: RANTES (activates), CD45 (inhibits), IFNG (activates), IL2RA (activates), IL2RB (activates), SOCS (inhibits), Apoptosis (inhibits)
   IFNG positively regulates JAK [1, 2]. IL2RA positively regulates JAK [1, 3, 4]. IL2RB positively regulates JAK [1, 6]. RANTES positively regulates JAK [1, 7]. Apoptosis negatively regulates JAK [1]. CD45 negatively regulates JAK [1, 5]. SOCS negatively regulates JAK [1].
- IL2RA: level 1 if S_16 = 1 and S_27 = 1 and not (S_19 = 1 or S_32 = 1); otherwise 0
   inputs: IL2 (activates), IL2RA (inhibits), Apoptosis (inhibits), IL2RAT (activates)
   IL2 positively regulates IL2RA [1, 3]. IL2RA positively regulates IL2RA [1, 2]. IL2RAT positively regulates IL2RA [1]. Apoptosis negatively regulates IL2RA [1]
- IFNGT: level 1 if S_50 = 1 and not (S_32 = 1) or S_46 = 1 and not (S_32 = 1) or S_11 = 1 and not (S_32 = 1); otherwise 0
   inputs: TBET (activates), NFAT (activates), STAT3 (activates), Apoptosis (inhibits)
   STAT3 positively regulates IFNGT [1]. NFAT positively regulates IFNGT [1, 2]. TBET positively regulates IFNGT [1, 3]. Apoptosis negatively regulates IFNGT [1].
- FasT: level 1 if S_4 = 1 and not (S_32 = 1); otherwise 0
   inputs: NFKB (activates), Apoptosis (inhibits)
   NFKB positively regulates FasT [1, 2]. Apoptosis negatively regulates FasT [1].
- BID: level 1 if S_48 = 1 and not (S_31 = 1 or S_34 = 1 or S_32 = 1) or S_24 = 1 and not (S_31 = 1 or S_34 = 1 or S_32 = 1); otherwise 0
   inputs: MCL1 (inhibits), Caspase (activates), BclxL (inhibits), GZMB (activates), Apoptosis (inhibits)
   Caspase positively regulates BID [1, 3, 4]. GZMB positively regulates BID [1, 2, 5, 6]. Apoptosis negatively regulates BID [1]. Bclxl negatively regulates BID [1]. MCL1 negatively regulates BID [1, 7].
- PLCG1: level 1 if S_15 = 1 and not (S_32 = 1) or S_52 = 1 and not (S_32 = 1); otherwise 0
   inputs: PDGFR (activates), GRB2 (activates), Apoptosis (inhibits)
   GRB2 positively regulates PLCG1 [1]. PDGFR positively regulates PLCG1 [1, 2]. Apoptosis negatively regulates PLCG1 [1].
- GZMB: level 1 if S_30 = 1 and S_12 = 1 and not (S_32 = 1) or S_50 = 1 and not (S_32 = 1); otherwise 0
   inputs: TBET (activates), CREB (activates), IFNG (activates), Apoptosis (inhibits)
   CREB in conjunction with IFNG positively regulate GZMB [1]. TBET positively regulates GZMB [1, 2]. Apoptosis negatively regulates GZMB [1].
- FYN: level 1 if S_14 = 1 and not (S_32 = 1) or S_55 = 1 and not (S_32 = 1); otherwise 0
   inputs: IL2RB (activates), Apoptosis (inhibits), TCR (activates)
   TCR positively regulates FYN [1, 2]. IL2RB positively regulates FYN [1, 3]. Apoptosis negatively regulates FYN [1].
- IL2RAT: level 1 if S_16 = 1 and (S_4 = 1 or S_46 = 1) and not (S_32 = 1); otherwise 0
   inputs: NFKB (activates), IL2 (activates), STAT3 (activates), Apoptosis (inhibits)
   IL2 in conjunction with either STAT3 or NFKB positively regulates IL2RAT [1, 2, 3, 4]. Apoptosis negatively regulates IL2RAT [1].
- ZAP70: level 1 if S_5 = 1 and not (S_25 = 1 or S_32 = 1); otherwise 0
   inputs: FYN (inhibits), LCK (activates), Apoptosis (inhibits)
   LCK positively regulates ZAP70 [1, 2, 3]. FYN negatively regulates ZAP70 [1]. Apoptosis negatively regulates ZAP70 [1].
- TPL2: level 1 if S_57 = 1 and not (S_32 = 1) or S_13 = 1 and S_61 = 1 and not (S_32 = 1); otherwise 0
   inputs: TAX (activates), PI3K (activates), TNF (activates), Apoptosis (inhibits)
   TAX positively regulates Tpl2 [1, 4]. PI3K in conjunction with TNF positively regulates Tpl2 [1, 2, 3]. Apoptosis negatively regulates Tpl2 [1].
- CREB: level 1 if S_36 = 1 and S_3 = 1 and not (S_32 = 1); otherwise 0
   inputs: IFN (activates), ERK (activates), Apoptosis (inhibits)
   ERK positively regulates CREB [1, 3, 4]. IFN positively regulates CREB [1, 2]. Apoptosis negatively regulates CREB [1].
- BclxL: level 1 if S_4 = 1 and not (S_32 = 1 or S_38 = 1 or S_24 = 1 or S_22 = 1) or S_46 = 1 and not (S_32 = 1 or S_38 = 1 or S_24 = 1 or S_22 = 1); otherwise 0
   inputs: DISC (inhibits), NFKB (activates), BID (inhibits), GZMB (inhibits), STAT3 (activates), Apoptosis (inhibits)
   STAT3 positively regulates Bclxl [1]. NFKB positively regulates Bclxl [1, 4, 5].
- Apoptosis: level 1 if S_32 = 1 or S_48 = 1; otherwise 0
   inputs: Caspase (activates), Apoptosis (activates)
   Apoptosis positively regulates Apoptosis [1]. Caspase positively regulates Apoptosis [1].
- MCL1: level 1 if S_55 = 1 and S_4 = 1 and S_13 = 1 and S_46 = 1 and not (S_32 = 1); otherwise 0
   inputs: NFKB (activates), PI3K (activates), IL2RB (activates), STAT3 (activates), Apoptosis (inhibits)
   IL2RB, NFKB, PI3K, and STAT3 all in conjunction positively regulates MCL1 [1, 2, 3, 4, 5, 6, 7, 8]. Apoptosis negatively regulates MCL1 [1].
- SPHK1: level 1 if S_15 = 1 and not (S_32 = 1); otherwise 0
   inputs: PDGFR (activates), Apoptosis (inhibits)
   PDGFR positively regulates SPHK1 [1, 2, 3]. Apoptosis negatively regulates SPHK1 [1].
- ERK: level 1 if S_39 = 1 and S_13 = 1 and not (S_32 = 1); otherwise 0
   inputs: MEK (activates), PI3K (activates), Apoptosis (inhibits)
   MEK in conjunction with PI3K positively regulates Erk [1, 2, 3]. Apoptosis negatively regulates Erk [1].
- GPCR: level 1 if S_58 = 1 and not (S_32 = 1); otherwise 0
   inputs: S1P (activates), Apoptosis (inhibits)
   S1P positively regulates GPCR [1, 2, 3, 4]. Apoptosis negatively regulates GPCR [1].
- DISC: level 1 if S_21 = 1 and (S_9 = 1 and not (S_43 = 1) or S_10 = 1 or S_16 = 1 and S_9 = 1) and not (S_32 = 1); otherwise 0
   inputs: FLIP (inhibits), IL2 (activates), Ceramide (activates), Fas (activates), Apoptosis (inhibits), FasT (activates)
   Ceramide positively regulates DISC [1]. FasT in conjunction with either Fas or IL2 activates DISC [1, 2, 3, 4]. FLIP negative regulates DISC [1, 5]. Apoptosis negatively regulates DISC [1].
- MEK: level 1 if S_53 = 1 and not (S_32 = 1); otherwise 0
   inputs: RAS (activates), Apoptosis (inhibits)
   RAS positively regulates Mek [1]. Apoptosis negatively regulates Mek [1].
- P27: level 1 if S_46 = 1 and not (S_32 = 1); otherwise 0
   inputs: STAT3 (activates), Apoptosis (inhibits)
   STAT3 positively regulates p27 [1, 2]. Apoptosis negatively regulates p27 [1].
- P2: level 1 if S_41 = 1 and not (S_32 = 1 or S_33 = 1) or S_12 = 1 and not (S_32 = 1 or S_33 = 1); otherwise 0
   inputs: Stimuli2 (inhibits), IFNG (activates), P2 (activates), Apoptosis (inhibits)
   IFNG positively regulates P2 [1]. P2 positively regulates P2 [1]. Apoptosis negatively regulates P2 [1]. Stimuli2 negatively regulates P2 [1].
- SMAD: level 1 if S_37 = 1 and not (S_32 = 1); otherwise 0
   inputs: GPCR (activates), Apoptosis (inhibits)
   GPCR positively regulates SMAD [1, 2]. Apoptosis negatively regulates SMAD [1]
- FLIP: level 1 if S_30 = 1 and S_12 = 1 and not (S_38 = 1 or S_32 = 1) or S_4 = 1 and not (S_38 = 1 or S_32 = 1); otherwise 0
   inputs: CREB (activates), DISC (inhibits), NFKB (activates), IFNG (activates), Apoptosis (inhibits)
   NFKB positively regulates FLIP [1, 2]. CREB in conjunction with IFNG positively regulates FLIP [1, 3, 4]. Apoptosis negatively regulates FLIP [1]. DISC negatively regulates FLIP [1].
- STAT3: level 1 if S_18 = 1 and not (S_32 = 1); otherwise 0
   inputs: JAK (activates), Apoptosis (inhibits)
   JAK positively regulates STAT3 [1, 2, 3]. Apoptosis negatively regulates STAT3 [1]
- RANTES: level 1 if S_4 = 1 and not (S_32 = 1); otherwise 0
   inputs: NFKB (activates), Apoptosis (inhibits)
   NFKB positively regulates RANTES [1, 2, 3]. Apoptosis negatively regulates RANTES [1].
- Caspase: level 1 if S_24 = 1 and S_22 = 1 and not (S_32 = 1 or S_49 = 1) or S_38 = 1 and not (S_32 = 1) or S_60 = 1 and S_22 = 1 and not (S_32 = 1 or S_49 = 1); otherwise 0
   inputs: DISC (activates), TRADD (activates), BID (activates), GZMB (activates), IAP (inhibits), Apoptosis (inhibits)
   BID in conjunction with either TRADD or GZMB positively regulates Caspase [1, 2, 6, 7, 8, 9]. DISC positively regulates Caspsase [1, 2]. Apoptosis negatively regulates Caspase [1]. IAP negatively regulates Caspase [1, 3, 4, 5].
- IAP: level 1 if S_4 = 1 and not (S_32 = 1 or S_22 = 1); otherwise 0
   inputs: NFKB (activates), BID (inhibits), Apoptosis (inhibits)
   NFKB activates the transcription of IAP [1, 2, 3]. BID negatively regulates IAP [1]. Apoptosis negatively regulates IAP [1]
- TBET: level 1 if S_18 = 1 and not (S_32 = 1) or S_50 = 1 and not (S_32 = 1); otherwise 0
   inputs: TBET (activates), JAK (activates), Apoptosis (inhibits)
   TBET positively regulates itself [1]. JAK positively regulates TBET [1, 2]. Apoptosis negatively regulates TBET [1]
- GRB2: level 1 if S_28 = 1 and not (S_32 = 1) or S_55 = 1 and not (S_32 = 1); otherwise 0
   inputs: ZAP70 (activates), IL2RB (activates), Apoptosis (inhibits)
   ZAP70 positively regulates Grb2 [1]. IL2RB positively regulates Grb2 [1, 2]. Apoptosis negatively regulates Grb2 [1].
- RAS: level 1 if S_52 = 1 and not (S_56 = 1 or S_32 = 1) or S_23 = 1 and not (S_56 = 1 or S_32 = 1); otherwise 0
   inputs: PLCG1 (activates), GRB2 (activates), GAP (inhibits), Apoptosis (inhibits)
   GRB2 positively regulates Ras [1]. PDGFR positively regulates Ras [1]. Apop
- A20: level 1 if S_4 = 1 and not (S_32 = 1); otherwise 0
   inputs: NFKB (activates), Apoptosis (inhibits)
   NFKB positively regulates A20 [1]. Apoptosis negatively regulates A20 [1].
- IL2RB: level 1 if S_8 = 1 and (S_44 = 1 or S_16 = 1) and not (S_32 = 1); otherwise 0
   inputs: IL2RBT (activates), IL15 (activates), IL2 (activates), Apoptosis (inhibits)
   Il2RBT in conjunction with either IL15 or IL2 positively regulates IL2RB [1, 2, 3, 4]. Apoptosis negatively regulates IL2RB [1].
- GAP: level 1 if S_53 = 1 and not (S_44 = 1 or S_16 = 1 or S_32 = 1) or S_15 = 1 and S_56 = 1 and not (S_44 = 1 or S_16 = 1 or S_32 = 1); otherwise 0
   inputs: RAS (activates), PDGFR (activates), IL15 (inhibits), IL2 (inhibits), GAP (activates), Apoptosis (inhibits)
   RAS positively regulates GAP [1, 2]. GAP in conjunction with PDGFR positively regulate GAP [1, 3]. Apoptosis negatively regulates GAP [1]. IL15 negatively regulates GAP [1]. IL2 negatively regulates GAP [1].
- S1P: level 1 if S_35 = 1 and not (S_32 = 1 or S_10 = 1); otherwise 0
   inputs: Ceramide (inhibits), SPHK1 (activates), Apoptosis (inhibits)
   SPHK1 positively regulates S1P [1, 2, 3]. Apoptosis negatively regulates S1P [1]. Ceramide negatively regulates S1P [1, 4]
- sFas: level 1 if S_21 = 1 and not (S_32 = 1); otherwise 0
   inputs: FasT (activates), Apoptosis (inhibits)
   FasT positively regulates sFas [1]. Apoptosis negatively regulates sFas [1].
- TRADD: level 1 if S_61 = 1 and not (S_32 = 1 or S_49 = 1 or S_54 = 1); otherwise 0
   inputs: A20 (inhibits), TNF (activates), IAP (inhibits), Apoptosis (inhibits)
   TNF positively regulates TRADD [1]. Apoptosis negatively regulates TRADD [1]. A20 directly inhibits TRADD [1, 3]. IAP directly inhibits TRADD [1, 2]
- TNF: level 1 if S_4 = 1 and not (S_32 = 1); otherwise 0
   inputs: NFKB (activates), Apoptosis (inhibits)
   NFKB positively regulates TNF [1, 2]. Apoptosis negatively regulates TNF [1]